Pathway: peptidoglycan biosynthesis
Organism: Treponema pallidum subsp. pallidum (strain SS14)

Class: Cell wall biogenesis

Member: D-alanine--D-alanine ligase, gene ddl (TPASS_0670), UniProt B2S3Q9, EC 6.3.2.4
  2 D-alanine + ATP = D-alanyl-D-alanine + ADP + phosphate + H(+) [RHEA:11224]
  Cofactors: Mg(2+), Mn(2+)
  Location: Cytoplasm
  Evidence for the pathway: by sequence model
Member: Phospho-N-acetylmuramoyl-pentapeptide-transferase, gene mraY (TPASS_0345), UniProt B2S2U2, EC 2.7.8.13
  UDP-N-acetyl-alpha-D-muramoyl-L-alanyl-gamma-D-glutamyl-meso-2,6-diaminopimeloyl-D-alanyl-D-alanine + di-trans,octa-cis-undecaprenyl phosphate = di-trans,octa-cis-undecaprenyl diphospho-N-acetyl-alpha-D-muramoyl-L-alanyl-D-glutamyl-meso-2,6-diaminopimeloyl-D-alanyl-D-alanine + UMP [RHEA:28386]
  Cofactors: Mg(2+)
  Location: Cell inner membrane; Multi-pass membrane protein
  Evidence for the pathway: by sequence model
Member: UDP-N-acetylmuramate--L-alanine ligase, gene murC (TPASS_0341), UniProt B2S2T8, EC 6.3.2.8
  UDP-N-acetyl-alpha-D-muramate + L-alanine + ATP = UDP-N-acetyl-alpha-D-muramoyl-L-alanine + ADP + phosphate + H(+) [RHEA:23372]
  Location: Cytoplasm
  Function: Cell wall formation.
  Evidence for the pathway: by sequence model
Member: UDP-N-acetylglucosamine--N-acetylmuramyl-(pentapeptide) pyrophosphoryl-undecaprenol N-acetylglucosamine transferase, gene murG (TPASS_0523), UniProt B2S3B6, EC 2.4.1.227
  di-trans,octa-cis-undecaprenyl diphospho-N-acetyl-alpha-D-muramoyl-L-alanyl-D-glutamyl-meso-2,6-diaminopimeloyl-D-alanyl-D-alanine + UDP-N-acetyl-alpha-D-glucosamine = di-trans,octa-cis-undecaprenyl diphospho-[N-acetyl-alpha-D-glucosaminyl-(1->4)]-N-acetyl-alpha-D-muramoyl-L-alanyl-D-glutamyl-meso-2,6-diaminopimeloyl-D-alanyl-D-alanine + UDP + H(+) [RHEA:31227]
  Location: Cell inner membrane; Peripheral membrane protein; Cytoplasmic side
  Evidence for the pathway: by sequence model
Member: Glutamate racemase, gene murI (TPASS_0406), UniProt B2S303, EC 5.1.1.3
  L-glutamate = D-glutamate [RHEA:12813]
  Evidence for the pathway: by sequence model
